A drug

Properties
  Formula: C45H76O16
  Exact mass: 872.5133
  Mol weight: 873.07

Efficacy
  Coccidiostat

Name of this drug: Semduramicin (USAN/INN)
KEGG drug D05820

Comment
  ionophore
  Same as: C22197
  Chemical structure group: DG01222

Cross-references
  CAS: 113378-31-7
  PubChem: 47207481
  LigandBox: D05820
  NIKKAJI: J436.950E
